ZMYM2 (zinc finger, MYM-type 2)
Signalling relations curated in SPIKE. Organism: Homo sapiens.

- Interacts with: HNRNPH3 (IP) [PMID 15975576]; UBE2I (Y2H) [PMID 20936779]; SREBF2 (Y2H) [PMID 20936779]; ZNF512B (Y2H) [PMID 15231748]; FUS (IP) [PMID 15975576]; PTBP1 (IP) [PMID 15975576]; SKIL (Y2H) [PMID 15231748]; UBTF (IP) [PMID 15975576]; SNIP1 (Y2H) [PMID 15231748]; HNRNPA2B1 (IP) [PMID 15975576]; CREB1 (Y2H) [PMID 20936779]; SMAD4 (Y2H) [PMID 15231748]; SFPQ (IP) [PMID 15975576]